Coproporphyrin I (cpd03417) in ModelSEED biochemistry

formula C36H34N4O8, charge -4, mass 650.0; SMILES CC1=C(CCC(=O)[O-])c2cc3[nH]c(cc4nc(cc5[nH]c(cc1n2)c(CCC(=O)[O-])c5C)C(CCC(=O)[O-])=C4C)c(CCC(=O)[O-])c3C; InChIKey VORBHEGMEBOMMB-JRHDEHKPSA-J

KEGG C05769; MetaCyc COPROPORPHYRIN_I; ChEBI 167478; BiGG cpp1

Formed in:
- CoproporphyrinogenI + A <=> 6 H+ + Coproporphyrin I + AH2 (rxn06827)
- NADP + CoproporphyrinogenI <=> NADPH + 5 H+ + Coproporphyrin I (rxn35386)
- H2O [inside] + ATP [inside] + Coproporphyrin I [inside] => ADP [inside] + Phosphate [inside] + H+ [inside] + Coproporphyrin I [outside] (rxn56162)